UFD4 (SGD:S000001493)
GO-CAM causal activity model. Organism: Saccharomyces cerevisiae S288C.

Annotated activities:
- UFD4 acts in free ubiquitin chain polymerization [PMID 22497224]
- UFD4 acts in protein K29-linked ubiquitination [PMID 28165462]
- UFD4 acts in protein polyubiquitination (part of positive regulation of chromosome condensation; primary input SUM1) [PMID 42814549]
- UFD4 acts in ubiquitin-dependent protein catabolic process [PMID 10089879]
- UFD4 has proteasome regulatory particle binding; input RPT4 [PMID 12447385]
- UFD4 has proteasome regulatory particle binding; input RPT6 [PMID 10688918, PMID 12447385]
- UFD4 has ubiquitin protein ligase activity [PMID 10089879]
Other statements:
- UFD4 (located in cytoplasm) [PMID 22842922]
- UFD4 (located in mitochondrion) [PMID 14576278]
- UFD4 (located in mitochondrion) [PMID 16823961]
- UFD4 (located in nucleus) [PMID 22842922]